ATP:D-arabinose 5-phosphotransferase
KEGG reaction R01573

Equation:
ATP + D-Arabinose <=> ADP + D-Arabinose 5-phosphate

Compounds:
  ATP (C00002, C10H16N5O13P3)
  ADP (C00008, C10H15N5O10P2)
  D-Arabinose (C00216, C5H10O5)
  D-Arabinose 5-phosphate (C01112, C5H11O8P)

Substrate-product pairs:
  ATP / ADP (RC00002)
  D-Arabinose / D-Arabinose 5-phosphate (RC00550)

Enzymes:
  D-arabinokinase (EC 2.7.1.54)

Cross-references:
  RHEA: 24591
